Organisms with evidence: Arabidopsis thaliana col, Capsicum annuum, Lactuca sativa romaine, Solanum lycopersicum, Solanum tuberosum, Xanthophyllomyces dendrorhous
Source: MetaCyc
The source copy stores no step order; order and directions below are inferred from shared metabolites.

Reaction steps:
1. 2 geranylgeranyl diphosphate => prephytoene diphosphate + diphosphate (EC 2.5.1.32)
   enzyme: bifunctional phytoene synthase/lycopene cyclase [Streptomyces griseus], encoded by crtB (P54977)
   enzyme: bifunctional phytoene synthase/lycopene cyclase [Synechococcus elongatus], encoded by crtB (Synpcc7942_1984)
   enzyme: bifunctional phytoene synthase/lycopene cyclase [Xanthophyllomyces dendrorhous], encoded by crtYB (Q7Z859)
   enzyme: bifunctional phytoene synthase/lycopene cyclase [Myxococcus xanthus], encoded by crtB (Q50892)
   enzyme: bifunctional phytoene synthase/lycopene cyclase [Rhodobacter capsulatus], encoded by crtB (RCAP_rcc00680)
   enzyme: bifunctional phytoene synthase/lycopene cyclase [Arabidopsis thaliana], encoded by PSY (At5g17230)
   enzyme: bifunctional phytoene synthase/lycopene cyclase [Narcissus pseudonarcissus], encoded by PSY (P53797); located in thylakoid membrane
   enzyme: bifunctional phytoene synthase/lycopene cyclase [Zea mays], encoded by PSY1 (ZEAMMB73_Zm00001d036345)
   enzyme: bifunctional phytoene synthase/lycopene cyclase [Botryococcus braunii], encoded by LOS (A0A142ZC57)
2. prephytoene diphosphate => 15-cis-phytoene + diphosphate (EC 2.5.1.32)
   enzyme: phytoene synthase [Narcissus pseudonarcissus], encoded by PSY (P53797); located in thylakoid membrane
   enzyme: bifunctional phytoene synthase/lycopene cyclase [Streptomyces griseus], encoded by crtB (P54977)
   enzyme: bifunctional phytoene synthase/lycopene cyclase [Synechococcus elongatus], encoded by crtB (Synpcc7942_1984)
   enzyme: bifunctional phytoene synthase/lycopene cyclase [Xanthophyllomyces dendrorhous], encoded by crtYB (Q7Z859)
   enzyme: bifunctional phytoene synthase/lycopene cyclase [Myxococcus xanthus], encoded by crtB (Q50892)
   enzyme: bifunctional phytoene synthase/lycopene cyclase [Rhodobacter capsulatus], encoded by crtB (RCAP_rcc00680)
   enzyme: bifunctional phytoene synthase/lycopene cyclase [Arabidopsis thaliana], encoded by PSY (At5g17230)
   enzyme: bifunctional phytoene synthase/lycopene cyclase [Zea mays], encoded by PSY1 (ZEAMMB73_Zm00001d036345)
3. 15-cis-phytoene + a plastoquinone => 15,9'-di-cis-phytofluene + a plastoquinol
   enzyme: 15-cis phytoene desaturase [Synechococcus elongatus], encoded by crtP (Synpcc7942_1983)
4. 15,9'-di-cis-phytofluene + a plastoquinone => 9,15,9'-tri-cis-ζ-carotene + a plastoquinol
   enzyme: 15,9'-di-cis phytofluene desaturase [Synechococcus elongatus], encoded by crtP (Synpcc7942_1983)
5. 9,15,9'-tri-cis-ζ-carotene <=> 9,9'-di-cis-ζ-carotene (EC 5.2.1.12; spontaneous)
   enzyme: 15-cis-ζ-carotene isomerase [Zea mays], encoded by Z-ISO (B4FHU1); cofactors: protoheme
   enzyme: ζ-carotene isomerase [Arabidopsis thaliana], encoded by Z-ISO (At1g10830); located in chloroplast stroma
   enzyme: ζ-carotene isomerase [Synechococcus elongatus], encoded by Z-ISO (Q9ALA6); located in membrane
6. 9,9'-di-cis-ζ-carotene + an electron-transfer quinone => 7,9,9'-cis-neurosporene + an electron-transfer quinol
   enzyme: 9,9'-di-cis-ζ-carotene desaturase [Arabidopsis thaliana], encoded by ZDS (At3g04870)
   enzyme: 9,9'-di-cis-ζ-carotene desaturase, gene not recorded
   enzyme: zeta-carotene desaturase [Zea mays], encoded by ZDS
7. 7,9,9'-cis-neurosporene + an electron-transfer quinone => prolycopene + an electron-transfer quinol
   enzyme: 7,9,9'-cis-neurosporene desaturase [Arabidopsis thaliana], encoded by ZDS (At3g04870)
   enzyme: 7,9,9'-cis-neurosporene desaturase, gene not recorded (protein ζ-carotene desaturase)
   enzyme: 9,9′-dicis-ζ-carotene desaturase [Zea mays], encoded by ZDS
8. prolycopene => all-trans-lycopene (EC 5.2.1.13)
   enzyme: prolycopene isomerase [Synechocystis sp. PCC 6803 substr. Kazusa], encoded by crtH (Q55455)
   enzyme: prolycopene isomerase [Arabidopsis thaliana], encoded by CRTISO (At1g06820)
   enzyme: prolycopene isomerase [Solanum lycopersicum], encoded by CRTISO (Q8S4R4); activated by succinate, NADPH, NADH
   enzyme: prolycopene isomerase, gene not recorded; cofactors: NADPH
   enzyme: prolycopene isomerase [Narcissus pseudonarcissus], encoded by CRTISO
9. all-trans-lycopene => γ-carotene (EC 5.5.1.19)
   enzyme: lycopene β-cyclase [Streptomyces griseus], encoded by crtY (Q9EXK5)
   enzyme: lycopene β-cyclase [Xanthophyllomyces dendrorhous], encoded by crtYB (Q7Z859)
   enzyme: lycopene β-cyclase [Synechococcus sp. PCC 7002], encoded by cruA (A5A545)
   enzyme: lycopene β-cyclase [Arabidopsis thaliana], encoded by LYC (At3g10230); located in plastid
   enzyme: lycopene β-cyclase [Brevibacterium linens], encoded by crtYd (Q9KK79) + crtYc (Q9KK78)
   enzyme: lycopene β-monocyclase [Chlorobaculum tepidum], encoded by cruA (Q8KF75)
   enzyme: lycopene β-cyclase [Oryza sativa], encoded by LYCb (Q6YUU2); cofactors: FADH2
   enzyme: lycopene β-cyclase [Candidatus Thiodictyon syntrophicum str. Cad16], encoded by crtY (G3G010)
   enzyme: lycopen β-monocyclase [Chlorobium phaeobacteroides DSM 266], encoded by cruA (A1BDQ4)
   enzyme: lycopene β cyclase [Narcissus pseudonarcissus], encoded by LCY1 (Q40424)
   enzyme: lycopene β-cyclase [Pantoea ananatis], encoded by crtY (P21687)
   enzyme: lycopene β- cyclase [Solanum lycopersicum], encoded by CrtL-b (Q43503)
10. γ-carotene => β-carotene (EC 5.5.1.19)
   enzyme: γ-carotene β-cyclase [Oryza sativa], encoded by LYCb (Q6YUU2); cofactors: FADH2
   enzyme: γ-carotene β-cyclase [Arabidopsis thaliana], encoded by LYC (At3g10230); located in plastid
   enzyme: lycopene β cyclase [Narcissus pseudonarcissus], encoded by LCY1 (Q40424)
   enzyme: γ-carotene β-cyclase [Pantoea ananatis], encoded by crtY (P21687)
   enzyme: γ-carotene β-cyclase [Streptomyces griseus], encoded by crtY (Q9EXK5)
   enzyme: γ-carotene β- cyclase [Solanum lycopersicum], encoded by CrtL-b (Q43503)
   enzyme: γ-carotene β-cyclase [Brevibacterium linens], encoded by crtYd (Q9KK79) + crtYc (Q9KK78)
   enzyme: γ-carotene β-cyclase [Xanthophyllomyces dendrorhous], encoded by crtYB (Q7Z859)
   enzyme: γ-carotene β-cyclase [Synechococcus sp. PCC 7002], encoded by cruA (A5A545)
   enzyme: γ-carotene β-cyclase [Chlorobium phaeobacteroides DSM 266], encoded by cruB (A1BCY2)
11. β-carotene + oxygen + 2 reduced ferredoxin [iron-sulfur] cluster + 2 H+ => β-cryptoxanthin + H2O + 2 oxidized ferredoxin [iron-sulfur] cluster (EC 1.14.99.-)
   enzyme: β-carotene 3-hydroxylase [Xanthophyllomyces dendrorhous], encoded by crtS (Q3HR17)
   enzyme: β-carotene hydroxylase [Arabidopsis thaliana], encoded by β-OHase 2 (At5g52570), β-OHase 1 (At4g25700)
   enzyme: /β-carotene 3-hydroxylase, gene not recorded (protein β-carotene hydroxylase)
   enzyme: /β-carotene 3-hydroxylase [Haematococcus pluvialis], encoded by CRTZ (Q9SPK6); inhibited by ellipticine
   enzyme: β-carotene hydroxylase [Pantoea ananatis], encoded by crtZ (P21688)
   enzyme: beta-carotene 3-hydroxylase [Synechocystis sp. PCC 6803], encoded by crtR (A0A068MVC0)
12. β-cryptoxanthin + oxygen + 2 reduced ferredoxin [iron-sulfur] cluster + 2 H+ => zeaxanthin + H2O + 2 oxidized ferredoxin [iron-sulfur] cluster (EC 1.14.99.-)
   enzyme: β-cryptoxanthin hydroxylase [Arabidopsis thaliana], encoded by β-OHase 2 (At5g52570), β-OHase 1 (At4g25700)
   enzyme: β-cryptoxanthin 3'-hydroxylase [Haematococcus pluvialis], encoded by CRTZ (Q9SPK6); inhibited by ellipticine
   enzyme: β-cryptoxanthin 3'-hydroxylase, gene not recorded (protein β-carotene hydroxylase)
   enzyme: β-cryptoxanthin hydroxylase [Pantoea ananatis], encoded by crtZ (P21688)
   enzyme: β-ring carotenoid 3-hydroxylase [Xanthophyllomyces dendrorhous], encoded by crtS (Q3HR17)
   enzyme: beta-ring carotenoid 3-hydroxylase [Synechocystis sp. PCC 6803], encoded by crtR (A0A068MVC0)
13. zeaxanthin + 2 reduced ferredoxin [iron-sulfur] cluster + 2 H+ + oxygen => antheraxanthin + 2 oxidized ferredoxin [iron-sulfur] cluster + H2O (EC 1.14.13.90)
   enzyme: zeaxanthin epoxidase [Solanum tuberosum], encoded by ZEP (Q3HNF5)
   enzyme: zeaxanthin epoxidase [Solanum lycopersicum], encoded by ZE (A5JV19)
   enzyme: zeaxanthin epoxidase [Nicotiana plumbaginifolia], encoded by ABA2 (Q40412); located in chloroplast
   enzyme: zeaxanthin epoxidase [Capsicum annuum], encoded by ABA2 (Q96375); located in chloroplast
   enzyme: zeaxanthin epoxidase [Chlamydomonas reinhardtii], encoded by NPQ2 (Q84U73)
   enzyme: zeaxanthin epoxidase [Arabidopsis thaliana], encoded by ABA1 (At5g67030)
   follows step 16
14. antheraxanthin + 2 reduced ferredoxin [iron-sulfur] cluster + 2 H+ + oxygen => violaxanthin + 2 oxidized ferredoxin [iron-sulfur] cluster + H2O (EC 1.14.13.90)
   enzyme: antheraxanthin epoxidase [Chlamydomonas reinhardtii], encoded by NPQ2 (Q84U73)
   enzyme: antheraxanthin epoxidase [Arabidopsis thaliana], encoded by ABA1 (At5g67030)
   enzyme: antheraxanthin epoxidase [Nicotiana plumbaginifolia], encoded by ABA2 (Q40412); located in chloroplast
   enzyme: antheraxanthin epoxidase [Capsicum annuum], encoded by ABA2 (Q96375); located in chloroplast
   follows step 15
15. violaxanthin + L-ascorbate => antheraxanthin + L-dehydro-ascorbate + H2O (EC 1.10.99.3)
   enzyme: violaxanthin de-epoxidase [Nicotiana tabacum], encoded by VDE1 (Q40593)
   enzyme: violaxanthin de-epoxidase [Solanum lycopersicum], encoded by VDE (C0KZ34)
   enzyme: violaxanthin de-epoxidase [Lactuca sativa], encoded by VDE1 (Q40251); inhibited by L-dithiothreitol; located in chloroplast thylakoid
   enzyme: violaxanthin deepoxidase [Arabidopsis thaliana], encoded by NPQ1 (At1g08550)
16. antheraxanthin + L-ascorbate => zeaxanthin + L-dehydro-ascorbate + H2O (EC 1.10.99.3)
   enzyme: antheraxanthin de-epoxidase [Lactuca sativa], encoded by VDE1 (Q40251); inhibited by L-dithiothreitol; located in chloroplast thylakoid
   enzyme: antheraxanthin deepoxidase [Arabidopsis thaliana], encoded by NPQ1 (At1g08550)
   follows step 13
17. violaxanthin => trans-neoxanthin (EC 5.3.99.9)
   enzyme: neoxanthin synthase [Solanum lycopersicum], encoded by NSY (Solyc06g074240.1)
   enzyme: neoxanthin synthase [Solanum tuberosum], encoded by NYS (Q9M424)
   follows step 14
18. trans-neoxanthin => 9'-cis-neoxanthin (EC 5.2.1.-)
   enzyme: neoxanthin isomerase, gene not recorded
19. all-trans-lycopene => δ-carotene (EC 5.5.1.18)
   enzyme: trans-lycopene ε-cyclase [Lactuca sativa], encoded by LCYe (Q9AXK7)
   enzyme: lycopene ε cyclase [Arabidopsis thaliana], encoded by LUT2 (At5g57030); located in plastid
   enzyme: trans-lycopene ε-cyclase [Solanum lycopersicum], encoded by CrtL-e (O65837)
   follows step 8
20. δ-carotene => α-carotene (EC 5.5.1.19)
   enzyme: δ-carotene β-cyclase [Solanum lycopersicum], encoded by CrtL-b (Q43503)
   enzyme: δ-carotene β-cyclase [Oryza sativa], encoded by LYCb (Q6YUU2); cofactors: FADH2
21. H+ + α-carotene + NADPH + oxygen => zeinoxanthin + NADP+ + H2O (EC 1.14.99.-)
   enzyme: β-ring hydroxylase [Arabidopsis thaliana], encoded by LUT5 (Q56YV8)
22. zeinoxanthin + a reduced [NADPH-hemoprotein reductase] + oxygen => lutein + an oxidized [NADPH-hemoprotein reductase] + H2O (EC 1.14.14.158)
   enzyme: zeinoxanthin ε-monooxygenase [Arabidopsis thaliana], encoded by LUT1 (At3g53130)

Genes (40): crtB, crtYB, PSY, PSY1, LOS, crtP, Z-ISO, ZDS, crtH, CRTISO, crtY, cruA, LYC, crtYd, crtYc, LYCb, LCY1, CrtL-b, cruB, crtS, β-OHase 2, β-OHase 1, CRTZ, crtZ, crtR, ZEP, ZE, ABA2, NPQ2, ABA1, VDE1, VDE, NPQ1, NSY, NYS, LCYe, LUT2, CrtL-e, LUT5, LUT1

The pathway described above is: superpathway of carotenoid biosynthesis in plants

Identifier: CAROTENOID-PWY
Pathway class: C40 Carotenoid Biosynthesis
Sub-pathways: violaxanthin, antheraxanthin and zeaxanthin interconversion; trans-lycopene biosynthesis II (oxygenic phototrophs and green sulfur bacteria); zeaxanthin biosynthesis; lutein biosynthesis; alpha-carotene biosynthesis; beta-carotene biosynthesis
Linked pathways: geranylgeranyl diphosphate -> geranylgeranyl diphosphate biosynthesis; δ-carotene -> lactucaxanthin biosynthesis; trans-neoxanthin -> abscisic acid biosynthesis
Expected taxonomic range: Fungi; Rhodophyta; Cyanobacteriota; Viridiplantae
Key reactions: prolycopene isomerase
References: PMID 8444169, 11029576, 8837512, 15012246, 12232210, 8485401, 16669781, 11312131, 1885603, 10205893, 10725601

Summary:
General Background

Carotenoids with cyclic ends are integral constituents of plants, algae and cyanobacteria photosynthetic reaction centers [Goodwin80, Young93]. Animals, including humans, cannot synthesize carotenoids, although they are an essential source of retinoids and vitamin A. These isoprenoids pigments are lipid-soluble and are involved in a variety of functions including: protection against photooxidative stress through energy-dissipation of excess light absorbed by the antenna pigments; light-harvest for photosynthesis; the prominent lutein, as well as zeaxanthin, are involved in the reduction of cataract and macular degeneration; others are exploited as coloring agents in flowers and fruits to attract pollinators (and in industry as food colorant) and agents of seed dispersal; finally they are precursors for the plant growth hormone abscisic acid and vitamin A (for a succinct review of the applications of carotenoids, see [PMID 15012246]).

Carotenoids are C40 isoprenoids which consist of eight isoprene units and can be divided in two major groups: carotene and xanthophylls. Carotenes are linear or cyclized hydrocarbons such as lycopene, α-carotene and β-carotene. Xanthophylls are oxygenated derivatives (epoxy, keto or hydroxyl groups) of carotenes; for example: lutein, zeaxanthin. The carotenoid composition varies from species to species; the concentration and composition of xanthophylls are affected by light intensity and the accumulation of specific carotenoids in fruit and flower chromoplasts is a highly, developmentally regulated process [PMID 12232210, 8485401]. Important carotenoids variations are observed during fruit ripening (for review, see [PMID 10205893]). Higher plant chloroplasts typically accumulate lutein, β-carotene, violaxanthin and neoxanthin in the thylakoid membrane-bound photosystems [PMID 1885603]. β-Carotene is generally found in the reaction center where it plays a critical photoprotective role by quenching triplet chlorophyll and singlet oxygen, and can undergo rapid degradation during photooxidation [Young93a]. Adjacent to the reaction centers, in the core complex proteins, β-carotene and lutein can be found [PMID 1885603, 8444169]. Finally, the surrounding antenna complexes contain xanthophylls (lutein, violaxanthin and neoxanthin) [PMID 1885603, 8444169]. In the chromoplasts of ripening fruits and flower petals, and in the chloroplasts of senescing leaves, the carotenoids are found in membranes or in oil bodies or other structures within the stroma.

About This Pathway

The carotenoid pigments are synthesized in the plastids of plants where it is derived from the pathways of isoprenoid biosynthesis (for review, see [PMID 15012246]). More specifically, the first committed step of carotenoid biosynthesis is that of the formation of phytoene from geranylgeranyl diphosphate, obtained from the superpathway of geranylgeranyl diphosphate biosynthesis II (via MEP). This conversion is in fact a two-step reaction catalyzed by the enzyme phytoene synthase. Phytoene then undergoes a series of four desaturation reactions leading to the formation of all-trans-lycopene via all-trans phytofluene, all-trans-ζ-carotene, all-trans neurosporene. Although the desaturation steps use all-trans compounds in bacteria, plants accumulate small amounts of cis-carotenes indicative of additional cis-to-trans isomerization steps (see note below). An important branch-point in the biosynthesis of carotenoids lies in the cyclization of the linear, pink all-trans-lycopene into carotenes with all-β-, all-ε- or mixed β and ε rings. Carotenoids with two ε rings are, however, rarely observed in plants and algae, and, when detected, are usually found in trace amounts [Goodwin80]; lettuce is a rare example of plants known to accumulate substantial amounts of bicyclic ε ring carotenoids (see lactucaxanthin biosynthesis). The cyclization reaction are catalyzed by lycopene β- or ε-cyclases. These cyclases all share an amino acid sequence signature that is conserved in those enzymes and binds dinucleotides such as FAD and NADP [PMID 8837512], but otherwise share little resemblance. The formation of α-carotene from lycopene is likely to proceed by the addition of a β-ring to δ-carotene. The alternative route (addition of an ε-ring to γ-carotene) appears unlikely as the ε-cyclase does not seem to be able to add a second ε ring to the monocyclic δ-carotene [PMID 8837512].

Finally, the carotenes are oxygenated in various ways (hydroxylation, epoxydation, de-epoxidation) to form xanthophylls which comprise most of the carotenoid pigments in the thylakoid membrane of plants. Hydroxylations play an important role in the oxygenation of carotenes and are catalyzed by hydroxylases acting specifically onto β or ε rings.

It has been postulated that the regulation of ε-cyclase, possibly through control of gene expression, determines xanthophylls composition in leaves and other plant tissues, since its products (δ-carotene) is destined to the α-carotene branch [PMID 10205893].

In photosynthetic tissues, carotenoids generally occur as their stable trans configuration. For neoxanthin, however, it would appear that the 9'-cis isomer: 9'-cis-neoxanthin, is favored in photosynthetic tissues, while trans-neoxanthin preferentially accumulates in non-photosynthetic plant tissues or plants grown in the dark or under low light conditions [PMID 11029576]. It has been postulated that a Δ9'-neoxanthin isomerase may exist in spinach [PMID 10725601]; moreover, while both isomers were detected during the characterization of the tomato neoxanthin synthase, the authors deemed the isomerization unlikely to be due to the activity of the enzyme per se [PMID 11029576].
